N(omega)-phospho-L-arginyl-[protein] (cpd42030) in ModelSEED biochemistry

Formed in:
- ATP + L-Arginyl-protein <=> ADP + H+ + N(omega)-phospho-L-arginyl-[protein] (rxn51721)
Consumed in:
- H2O + N(omega)-phospho-L-arginyl-[protein] <=> Phosphate + L-Arginyl-protein (rxn51720)